# Pentadecane
KEGG compound C08388
Also called: n-Pentadecane

Properties
* Formula: C15H32
* Exact mass: 212.2504
* Mol weight: 212.41

Classification
* Lipids > FA  Fatty acyls > FA11 Hydrocarbons

Cross-references
* CAS: 629-62-9
* PubChem: 10584
* LIPIDMAPS: LMFA11000006
* KNApSAcK: C00001265
* PDB-CCD: MYS[PDBj]
* NIKKAJI: J1.702G
